Relations of Homo sapiens TOMM20L in Comparative Toxicogenomics Database, through Pathway Commons

TOMM20L is affected by benzo[a]pyrene [PMID 27901495]; lead(0) [PMID 31636367].